A model of the OCT4/miR-125b/BAK1 pathway in human cervical carcinogenesis
OCT4 promotes tumorigenesis and inhibits apoptosis of cervical cancer cells by miR-125b/BAK1 pathway. Y-D Wang, et al. Cell Death Dis. 2013 Aug;4(8):e760. PMC3763434, F6

A model of the OCT4/miR-125b/BAK1 pathway in human cervical carcinogenesis. OCT4 expression activates miR-125b-1. In turn, miR-125b-1 inhibits BAK1 translation, which inhibits apoptosis and promotes tumor progression

Possible Homo sapiens genes, matched automatically to the figure's text: MIR125B1, POU5F1, POU5F1P3, POU5F1P4, BAK1, SCPEP1
